L-proline biosynthesis in Methanosarcina mazei (strain ATCC BAA-159 / DSM 3647 / Goe1 / Go1 / JCM 11833 / OCM 88) (Methanosarcina frisia)

Class: Amino-acid biosynthesis

Sub-pathway: L-glutamate 5-semialdehyde from L-glutamate
Step 1 of 2: Glutamate 5-kinase, gene proB (MM_0818), UniProt Q8PYP3, EC 2.7.2.11
  L-glutamate + ATP = L-glutamyl 5-phosphate + ADP [RHEA:14877]
  Location: Cytoplasm
  Function: Catalyzes the transfer of a phosphate group to glutamate to form L-glutamate 5-phosphate.
  Evidence for the pathway: by sequence model
Step 2 of 2: Gamma-glutamyl phosphate reductase, gene proA (MM_0819), UniProt Q8PYP2, EC 1.2.1.41
  L-glutamate 5-semialdehyde + phosphate + NADP(+) = L-glutamyl 5-phosphate + NADPH + H(+) [RHEA:19541]
  Location: Cytoplasm
  Function: Catalyzes the NADPH-dependent reduction of L-glutamate 5-phosphate into L-glutamate 5-semialdehyde and phosphate. The product spontaneously undergoes cyclization to form 1-pyrroline-5-carboxylate.
  Evidence for the pathway: by sequence model
